A KEGG ortholog group

## Pathways
* Rap1 signaling pathway (map04015)
* Calcium signaling pathway (map04020)
* Neuroactive ligand-receptor interaction (map04080)
* Neuroactive ligand signaling (map04082)
* Vascular smooth muscle contraction (map04270)
* Alcoholism (map05034)

## Functional classification
* KEGG Orthology (KO) > Brite Hierarchies > Protein families: signaling and cellular processes > G protein-coupled receptors
* G protein-coupled receptors > Rhodopsin family > Base and nucleoside > Adenosine

Name of this ortholog: adenosine receptor A2b
KEGG ortholog K04267
Symbol: ADORA2B

## Genes in model organisms
* Homo sapiens (human): ADORA2B
* Mus musculus (house mouse): Adora2b
* Rattus norvegicus (rat): Adora2b
* Danio rerio (zebrafish): adora2b

## Cross-references
* GO: 0001609

## References
* Pierce KD et al. Molecular cloning and expression of an adenosine A2b receptor from human brain. Biochem Biophys Res Commun 187:86-93 (1992) PMID:1325798
